Candidate Homo sapiens genes, from OCR of the figure and alias matching: CDH1, CTNNB1, GSK3B, TP53, PTEN, APC, TCF4

Caption: (A) In the absence of a WNT signal, a multiprotein complex consisting of β-catenin, APC, AXIN, GSK-3β, diversin (Div), and CK1 is formed, leading to phosphorylation and subsequent proteosomal degradation of β-catenin. (B) In the presence of a WNT signal, the multiprotein complex is not formed properly and β-catenin remains unphosphorylated and accumulates in the cytoplasm. Free cytosolic β-catenin translocates into the nucleus, leading to transcription of downstream target genes. It might also form a complex with E-cadherin and α-catenin and participate in cell-cell adhesion. The tumor-suppressor proteins TP53 and PTEN indirectly inhibit activation of the WNT signaling pathway. Components with red color are investigated in the present study. β-TrCP, β-transducin repeat-containing protein; CBP, CREB-binding protein; DVL, dishevelled; FRAT, frequently rearranged in advanced T-cell lymphomas; FZD, frizzled; LRP, low-density lipoprotein receptor-related protein.
Paper: Genetic and Epigenetic Changes of Components Affecting the WNT Pathway in Colorectal Carcinomas Stratified by Microsatellite Instability. Lin Thorstensen, et al. Neoplasia. 2005 Feb;7(2):99-108. PMC1501125, F1
Pathway figure: WNT Pathway in Colorectal Carcinomas Stratified by Microsatellite Instability
